Compound: 6beta,17beta-Dihydroxyandrost-4-en-3-one diacetate
KEGG compound C15284
Also called: 6beta-Hydroxytestosterone diacetate

Properties:
Formula: C23H32O5
Exact mass: 388.225
Mol weight: 388.4972

Cross-references:
PubChem: 17396281
ChEBI: 79786
NIKKAJI: J2.793.222C
